Ortholog: 4,4'-diaponeurosporenoate glycosyltransferase
KEGG ortholog K10211
Symbol: crtQ
EC: 2.4.1.-

[Reactions catalysed]
* 4,4'-Diaponeurosporenic acid <=> Glucosyl-4,4'-diaponeurosporenoate (R07655)

[Pathways]
* Carotenoid biosynthesis (map00906)
* Metabolic pathways (map01100)
* Biosynthesis of secondary metabolites (map01110)

[Modules]
* Staphyloxanthin biosynthesis, bacteria, farnesyl-PP => staphyloxanthin (M01038)

[Cross-references]
* COG: COG0463
* CAZy: GT2

[References]
* Pelz A et al. Structure and biosynthesis of staphyloxanthin from Staphylococcus aureus. J Biol Chem 280:32493-8 (2005) doi:10.1074/jbc.M505070200
